Pathway figure: Current view of the genetic competence pathway in S
Paper: Expanding the Vocabulary of Peptide Signals in Streptococcus mutans. Justin R. Kaspar, et al. Front Cell Infect Microbiol. 2019;9:194. PMC6563777, Figure 1

Caption: Current view of the genetic competence pathway in S. mutans. Competence activation is centrally mediated by the ComRS system, consisting of the Rgg-like transcriptional regulator ComR, and ComS, a 17-aa precursor of the 7-aa XIP peptide. ComS is processed into XIP and exported by unknown mechanism(s), potentially facilitated by dedicated transport systems such as PptAB or through cell lysis. Externalized XIP can activate nearby cells in an intercellular signaling mechanism or is re-imported by oligopeptide permeases (Opp) in an intracellular signaling manner. Cytosolic ComS or XIP interacts with the transcriptional regulator ComR, forming the ComR-XIP complex. The complex recognizes a select palindromic sequence termed the ComR-box, located within the promoter of both comX and comS, the latter creating a positive feedback loop for the system. Several negative regulators can also impact ComRS signaling, including decreased environmental pH and XrpA, located intragenically within the comX coding sequence on a separate reading frame that inhibits ComRS signaling through direct interaction with ComR. After competence activation, the alternative sigma factor ComX directs the RNA polymerase to a regulon consisting of late competence genes whose products make up the machinery needed for DNA uptake and potential homologous recombination of the single stranded DNA into the genome. However, the RcrRPQ operon, that is negatively regulated by RcrR, can shut down ComX production through overexpression of the ABC transporters RcrP and RcrQ that results in the processing/degradation of comX mRNA. Additionally, two peptides located at the 3′ end of the rcrQ coding region termed Pep1 and Pep2 are believed to modulate competence signaling through interactions with the (p)ppGpp enzymes RelA and RelP. Several distal regulators, including two component systems ComDE, ScnKR, and HdrMR, membrane protein DivIB and (p)ppGpp concentration mediated by the dual synthetase/hydrolase enzyme RelA can impact ComRS signaling.
